ADCY (Adenylate cyclase, adenylyl cyclase, adenyl cyclase (AC, ADCY))
Signalling relations curated in SPIKE. Organism: Homo sapiens.
Adenylate cyclase catalyzes the conversion of ATP to 3',5'-cyclic AMP (cAMP) and pyrophosphate.
cAMP is an important molecule in eukaryotic signal transduction, a so-called second messenger. Adenylate cyclase can be activated or inhibited by G proteins, which are coupled to membrane receptors and thus can respond to hormonal or other stimuli. Following activation of adenylate cyclase, the resulting cAMP acts as a second messenger by interacting with and regulating other proteins such as protein kinase A and cyclic nucleotide-gated ion channels.

Family with members: ADCY7, ADCY6, ADCY10, ADCY9, ADCY8, ADCY2, ADCY1, ADCY5, ADCY3, ADCY4